MNXR119959: reaction in the MetaNetX namespace

Reaction: 6-hydroxy-2-[(4-glucosyl-hydroxyphenyl)methyl]-1-benzofuran-3-one = hispidol-4'-O-beta-D-glucoside + H2O
Mass and charge balanced.
Compounds:
- 6-hydroxy-2-[(4-glucosyl-hydroxyphenyl)methyl]-1-benzofuran-3-one (MNXM147862; metacycM:CPD-17480), C21H22O10, charge 0, SMILES O=C1C2=CC=C(O)C=C2OC1C(O)C1=CC=C(O[C@@H]2O[C@H](CO)[C@@H](O)[C@H](O)[C@H]2O)C=C1
- hispidol-4'-O-beta-D-glucoside (MNXM149064; metacycM:CPD-17481), C21H20O9, charge 0, SMILES O=C1C2=C(C=C(O)C=C2)O/C1=C\C1=CC=C(O[C@@H]2O[C@H](CO)[C@@H](O)[C@H](O)[C@H]2O)C=C1
- H2O (WATER; mnx:WATER), H2O, charge 0, SMILES [H]O[H]

The same reaction in each source database:
- MetaCyc RXN-16234: 6-hydroxy-2-[(4-glucosyl-hydroxyphenyl)methyl]-1-benzofuran-3-one => hispidol-4'-O-beta-D-glucoside + H2O
- ModelSEED rxn47585: 6-hydroxy-2-[(4-glucosyl-hydroxyphenyl)methyl]-1-benzofuran-3-one = H2O + hispidol-4'-O-beta-D-glucoside
